stdh-4, Protein STDH-4 (Caenorhabditis elegans)

Lipid-related gene in the LIPID MAPS Proteome Database (LMP008073). Gene ID 184934. UniProt O16925.

Synonyms: CELE_F25G6.5
EC Number: 1.1.1.-;
Similarity: Belongs to the short-chain dehydrogenases/reductases (SDR) family. 17-beta-HSD 3 subfamily
Similarity: Belongs to the short-chain dehydrogenases/reductases (SDR) family. 17-beta-HSD 3 subfamily. {ECO:0000305}.
Reactome pathways: Androgen biosynthesis; Fatty acid, triacylglycerol, and ketone body metabolism; Fatty Acyl-CoA Biosynthesis; Metabolism; Metabolism of lipids and lipoproteins; Metabolism of steroid hormones and vitamin D; Synthesis of very long-chain fatty acyl-CoAs; Triglyceride Biosynthesis
GO function: oxidoreductase activity (IEA)
GO process: steroid biosynthetic process (IEA)
Domains: Glucose/ribitol dehydrogenase; NAD(P)-binding domain; Short-chain dehydrogenase/reductase SDR; Short-chain dehydrogenase/reductase, conserved site